EC 3.3.2.6: leukotriene-A4 hydrolase (BRENDA) (part 7 of 7)
Reaction: leukotriene A4 + H2O = leukotriene B4

Vo, T.T.L.; Jang, W.J.; Jeong, C.H. Leukotriene A4 hydrolase an emerging target of natural products for cancer chemoprevention and chemotherapy (2018), Ann. N. Y. Acad. Sci., 1431, 3-13 .
Organisms: Homo sapiens, Mus musculus, Rattus norvegicus
Expression: up-regulated (human esophageal adenocarcinoma cell (EAC) and adjacent nontumor esophageal tissues reveal overexpression of LTA4H in EAC tissues compared to that in nontumor samples. LTA4H is overexpressed in several other human cancers, particularly lung adenocarcinoma, adenosquamous carcinoma, bronchioalveolar carcinoma, large cell carcinoma, thyroid adenocarcinoma, and gall bladder adenocarcinoma. Upregulation of LTA4H expression in primary effusion lymphoma, which is a rare HIV-associated non-Hodgkin B cell lymphoma) [Homo sapiens]; up-regulated (LTA4H is overexpressed in all rat esophageal adenocarcinoma (EAC) samples compared to that in the normal duodenal tissues in an esophagogastroduodenal anastomosis (EGDA) surgical model) [Rattus norvegicus]; up-regulated (LTA4H shows increased expression along with increased LTB4 in an azoxymethane-induced colorectal cancer (CRC) mouse model) [Mus musculus]
Localisation: cytosol [Rattus norvegicus, Homo sapiens]
Source tissue: A-549 cell [Homo sapiens]; adenocarcinoma cell (human esophageal adenocarcinoma cell (EAC) and adjacent nontumor esophageal tissues reveal overexpression of LTA4H in EAC tissues compared to that in nontumor samples) [Homo sapiens]; colorectal cancer cell [Homo sapiens]; colorectal cancer cell (LTA4H shows increased expression along with increased LTB4 in an azoxymethane-induced colorectal cancer (CRC) mouse model) [Mus musculus]; duodenum [Rattus norvegicus]; embryonic fibroblast [Mus musculus]; endothelial cell [Homo sapiens]; erythrocyte [Homo sapiens]; esophageal adenocarcinoma cell [Rattus norvegicus]; fibroblast [Mus musculus]; glioma cell [Homo sapiens]; HCT-116 cell [Homo sapiens]; HT-29 cell [Homo sapiens]; leukocyte [Homo sapiens]; LTA4H is overexpressed in all rat esophageal adenocarcinoma (EAC) samples compared to that in the normal duodenal tissues in an esophagogastroduodenal anastomosis (EGDA) surgical model [Rattus norvegicus]; LTA4H is overexpressed in several other human cancers, particularly lung adenocarcinoma, adenosquamous carcinoma, bronchioalveolar carcinoma, large cell carcinoma, thyroid adenocarcinoma, and gall bladder adenocarcinoma [Homo sapiens]; neuroblastoma cell [Homo sapiens]; neutrophil [Homo sapiens, Mus musculus]; non-Hodgkin lymphoma cell (upregulation of LTA4H expression in primary effusion lymphoma, which is a rare HIV-associated non-Hodgkin B cell lymphoma) [Homo sapiens]
Variants: mutations of residues Glu271 and Glu296, as well as Asp375 are critical for LTA4H enzymatic activity [Homo sapiens]
Subunits: monomer [Homo sapiens]
Crystal structure: crystal structure determination [Homo sapiens]
Purification: enzyme monomer from leukocytes [Homo sapiens]
Application: drug development (development of LTA4H inhibitors in cancer prevention and therapy) [Homo sapiens]
Names used: EH [Rattus norvegicus, Homo sapiens, Mus musculus]; epoxide hydrolase [Rattus norvegicus, Homo sapiens, Mus musculus]; leukotriene A4 hydrolase [Rattus norvegicus, Homo sapiens, Mus musculus]; LTA4H [Rattus norvegicus, Homo sapiens, Mus musculus]

Wittmann, S.K.; Kalinowsky, L.; Kramer, J.S.; Bloecher, R.; Knapp, S.; Steinhilber, D.; Pogoryelov, D.; Proschak, E.; Heering, J. Thermodynamic properties of leukotriene A4 hydrolase inhibitors (2016), Bioorg. Med. Chem., 24, 5243-5248 .
Organisms: Homo sapiens
Protein: LTA4H (P09960)
Natural substrates and products: leukotriene A4 + H2O -> leukotriene B4
Substrates and products: L-arginine-7-amido-4-methylcoumarine + H2O -> L-arginine + 4-methylcoumarin-7-amine (an artificial substrate)
Metals and ions: Zn2+ (the zinc ion is essential for both catalytic activities of LTA4H, it is coordinated by three amino acid residues (His295, His299, Glu318) located in the catalytic domain)
Inhibitors (-): ARM1; bestatin; captopril; thermodynamic properties of structurally distinct leukotriene A4 hydrolase inhibitors. An in silico method for the determination of stabilized water molecules in the binding site of the apo structure of LTA4H is used to interpret the measured thermodynamic data and provided insights for design of novel LTA4H inhibitors. Fluorescence-based assay system with recombinant His6-tagged enzyme is used for determination of the inhibition kinetics; RB202; SC57461A
Ki: 0.000003 mM for SC57461A (pH and temperature not specified in the publication); 0.00016 mM for RB202 (pH and temperature not specified in the publication); 0.00032 mM for bestatin (pH and temperature not specified in the publication); 0.00036 mM for ARM1 (pH and temperature not specified in the publication); 0.0037 mM for captopril (pH and temperature not specified in the publication)
IC50: 0.000006 mM for SC57461A (pH and temperature not specified in the publication); 0.00006 mM for RB202 (pH and temperature not specified in the publication); 0.0003 mM for bestatin (pH and temperature not specified in the publication); 0.0004 mM for ARM1 (pH and temperature not specified in the publication); 0.0036 mM for captopril (pH and temperature not specified in the publication)
Function: malfunction (inhibition of the LTB4 conversion ameliorates inflammation and leads to accumulation of pro-resolving Lipoxin A4 (LXA4) while inhibition of PGP degradation potentiates neutrophilic inflammation); binding pocket of the apo LTA4H protein (PDB entry 5FWQ) with bound Zn2+, overview; physiological function (the human leukotriene A4 hydrolase (LTA4H) is a 69 kDa protein involved in the arachidonic acid cascade. LTA4H converts leukotriene A4 (LTA4) into leukotriene B4 (LTB4).1 LTB4 triggers the adhesion and aggregation of leukocytes in the endothelium2 and acts as an attractant for different leukocytes (monocytes, neutrophils, macrophages, and dendritic cells). The overproduction of LTB4 has been associated with different pathological conditions and diseases. The leukotriene A4 hydrolase (LTA4H) is a bifunctional enzyme, containing a peptidase and a hydrolase activity both activities having opposing functions regulating inflammatory response. The hydrolase activity is responsible for the conversion of leukotriene A4 to pro-inflammatory leukotriene B4)
Subunits: dimer (2 * 69000, SDS-PAGE)
Cloning: recombinant expression of human LTA4H with C-terminal hexahistidine tag and N-terminal T7 gene leader sequence
Purification: recombinant His6-tagged enzyme by nickel affinity chromatography and gel filtration
Application: drug development (the bifunctional enzyme is a target for development of selective inhibitors)
Names used: leukotriene A4 hydrolase; LTA4H

Oi, N.; Yamamoto, H.; Langfald, A.; Bai, R.; Lee, M.H.; Bode, A.M.; Dong, Z. LTA4H regulates cell cycle and skin carcinogenesis (2017), Carcinogenesis, 38, 728-737 .
Organisms: Homo sapiens
Protein: LTA4H (P09960)
Function: malfunction (knocking out LTA4H significantly reduces skin cancer development in the 7,12-dimethylbenz(a)anthracene (DMBA)-initiated/12-O-tetradecanoylphorbol-13-acetate (TPA)-promoted two-stage skin cancer mouse model. LTA4H depletion dramatically decreases anchorage-dependent and -independent skin cancer cell growth by inducing cell cycle arrest at the G0/G1 phase. Depletion of LTA4H enhances p27 protein stability, which is associated with decreased phosphorylation of CDK2 at Thr160 and inhibition of the CDK2/cyclin E complex, resulting in down-regulated p27 ubiquitination. Cell phenotypes, overview); physiological function (leukotriene A4 hydrolase (LTA4H) is a bifunctional zinc metalloenzyme overexpressed in several human cancers. LTA4H regulates cell cycle and skin carcinogenesis. LTA4H is a key modulator of cell cycle through its negative effect on p27 expression. LTA4H mediates the G0/G1 cell cycle phase through p27 proteasome degradation and is is implicated in cell growth, cell cycle distribution. LTA4H mediates p27 stability through LTB4/BLT1 pathway. LTA4H and BLT1 influence the formation of the CDK2/cyclin E complex and the phosphorylation of CDK2 at Thr160)
Source tissue: A-431 cell; carcinoma cell (the enzyme is overexpressed in several human cancers); HaCaT cell; keratinocyte; SCC-13 cell; skin; skin cancer cell (LTA4H is overexpressed in human skin cancer tissues); skin squamous cell carcinoma cell (facial); UM-SCC-12 cell
Names used: leukotriene A4 hydrolase; LTA4H

Zhao, S.; Yao, K.; Li, D.; Liu, K.; Jin, G.; Yan, M.; Wu, Q.; Chen, H.; Shin, S.H.; Bai, R.; Wang, G.; Bode, A.M.; Dong, Z.; Guo, Z.; Dong, Z. Inhibition of LTA4H by bestatin in human and mouse colorectal cancer (2019), EBioMedicine, 44, 361-374 .
Organisms: Homo sapiens, Mus musculus, Mus musculus C57BL/6J
Protein: LTA4H (P09960) [Homo sapiens]; Lta4h (P24527) [Mus musculus, Mus musculus C57BL/6J]
Natural substrates and products: leukotriene A4 + H2O -> leukotriene B4 [Homo sapiens, Mus musculus, Mus musculus C57BL/6J]
Inhibitors (-): bestatin (significantly inhibits LTB4 production, samples from13 CRC patients show a significant decrease in LTB4, the LTA4H signaling pathway, and Ki-67 in the bestatin-treated group compared with the untreated group) [Homo sapiens]; bestatin (significantly inhibit LTB4 production, bestatin effectively inhibits LTB4 synthesis and tumorigenesis in the ApcMin/+ and CRC patient-derived xenograft mouse model) [Mus musculus]
Function: physiological function (in the eicosanoid metabolic processes, leukotriene A4 hydrolase (LTA4H) is an epoxide hydrolase that catalyzes conversion of the unstable allelic epoxide leukotriene A4 (LTA4) to leukotriene B4 (LTB4), which is known to have classical biological functions including chemotaxis, endothelial adherence, and activation of leukocytes. It exerts its actions through a transmembrane protein receptor, LTB4 receptor type 1 (BLT1). The leukotriene A4 hydrolase (LTA4H) pathway plays a role in colorectal cancer (CRC). High expression of LTA4H and leukotriene B4 receptor type 1 (BLT1) are also associated with CRC survival probability) [Mus musculus]; physiological function (in the eicosanoid metabolic processes, leukotriene A4 hydrolase (LTA4H) is an epoxide hydrolase that catalyzes conversion of the unstable allelic epoxide leukotriene A4 (LTA4) to leukotriene B4 (LTB4), which is known to have classical biological functions including chemotaxis, endothelial adherence, and activation of leukocytes. It exerts its actions through a transmembrane protein receptor, LTB4 receptor type 1 (BLT1). The leukotriene A4 hydrolase (LTA4H) pathway plays a role in colorectal cancer (CRC). High expression of LTA4H and leukotriene B4 receptor type 1 (BLT1) are also associated with CRC survival probability. High expression of LTA4H and BLT1 negatively correlate with CRC patient survival probability) [Homo sapiens]
Source tissue: colon (LTA4H and BLT1 are highly expressed in colitis and correlate with colon adenocarcinoma) [Homo sapiens]; colorectal cancer cell [Mus musculus]; colorectal cancer cell (LTA4H and BLT1 are overexpressed in colitis and correlate with colon adenocarcinoma, phenotypes, overview) [Homo sapiens]; epithelial cell (colonic) [Homo sapiens]
Cloning: quantitative real-time PCR expression analysis [Homo sapiens, Mus musculus]
Application: diagnostics (LTB4 can serve as a biomarker for evaluating bestatin efficacy in colorectal cancer and the antitumor effects of bestatin through its targeting of LTA4H) [Homo sapiens]; medicine (LTB4 can serve as a biomarker for evaluating bestatin efficacy in colorectal cancer and the antitumor effects of bestatin through its targeting of LTA4H) [Homo sapiens]
Names used: LTA4H [Homo sapiens, Mus musculus]

Torres, M.J.; Fierro, A.; Pessoa-Mahana, C.D.; Romero-Parra, J.; Cabrera, G.; Faundez, M. Effect of alpha lipoic acid on leukotriene A4 hydrolase (2017), Eur. J. Pharmacol., 799, 41-47 .
Organisms: Homo sapiens
Protein: LTA4H (P09960)
Natural substrates and products: leukotriene A4 + H2O -> leukotriene B4
Substrates and products: substrates docking and molecular dynamics simulations, interaction analysis. The binding cavity of LTA4H is formed by H299, H295, E318, and Zn2+. Residues R563 and K565 in the C-terminal domain of LTA4H are key residues involved in carboxylate recognition from endogenous substrates of the enzyme; proline-glycine-proline + H2O -> ? (PGP)
Metals and ions: Zn2+ (leukotriene A4 hydrolase is a zinc metalloenzyme)
Inhibitors (-): (R)-5-(1,2-dithiolan-3-yl) pentanoic acid (i.e. alpha-lipoic acid, inhibits both activities of the enzyme at concentrations lower than 0.010 mM. The carboxylate group of alpha lipoic acid situates at 3 A from important residues R563 and K565 in the catalytic pocket of the protein, suggesting that alpha lipoic acid participates in electrostatic interactions with these residues); methyl 5-(1,2-dithiolan-3-yl) pentanoate (i.e. alpha-lipoic acid methyl ester or LAME); 5-lipoxygenase inhibitor zileuton, or the 5-lipoxygenase activating protein inhibitor MK-886, are unable to inhibit the activity of the enzyme. Inhibitor docking and molecular dynamics simulations, interaction analysis
IC50: 0.00023 mM for (R)-5-(1,2-dithiolan-3-yl) pentanoic acid (pH 7.4, 37°C)
Function: malfunction (imbalances in leukotriene B4 synthesis are related to several pathologic conditions); metabolism (leukotriene A4 hydrolase participates in the metabolism of lipid mediators and peptides); the enzyme has two catalytic pockets, a hydrophobic domain that recognizes the lipophilic hydrocarbon chain of LTA4 and a hydrophilic domain that recognizes the N-terminal region of PGP. Both domains converge in a common catalytic zone where the carboxylate group of each substrate interacts with alkaline amino acids in the protein. Thus, different catalytic pockets for separate activities share a carboxylate group recognition zone; physiological function (leukotriene A4 hydrolase is a soluble enzyme with epoxide hydrolase and aminopeptidase activities catalysing the conversion of leukotriene A4 to leukotriene B4 and the hydrolysis of the peptide proline-glycine-proline. Bifunctional LTA4H shows two catalytic activities, aminopeptidase activity hydrolysing the tripeptide proline-glycine-proline (PGP), and epoxide hydrolase activity on leukotriene A4 (LTA4) generating leukotriene B4 (LTB4), a potent inducer of macrophage, T-lymphocyte and neutrophil chemotaxis)
Source tissue: HL-60 cell; macrophage; neutrophil; T-lymphocyte
pH optimum: 7.4-8 (assay at)
Temperature optimum: 37 °C (assay at)
Names used: leukotriene A4 hydrolase; LTA4H

Lu, W.; Yao, X.; Ouyang, P.; Dong, N.; Wu, D.; Jiang, X.; Wu, Z.; Zhang, C.; Xu, Z.; Tang, Y.; Zou, S.; Liu, M.; Li, J.; Zeng, M.; Lin, P.; Cheng, F.; Huang, J. Drug repurposing of histone deacetylase inhibitors that alleviate neutrophilic inflammation in acute lung injury and idiopathic pulmonary fibrosis via inhibiting leukotriene A4 hydrolase and blocking LTB4 biosynthesis (2017), J. Med. Chem., 60, 1817-1828 .
Organisms: Homo sapiens, Mus musculus
Protein: LTA4H (P09960) [Homo sapiens]; Lta4h (P24527) [Mus musculus]
Natural substrates and products: leukotriene A4 + H2O -> leukotriene B4 [Homo sapiens, Mus musculus]
Substrates and products: the aminopeptidase binding site shares a similar structure to LTA4H at its ligand binding sites [Homo sapiens, Mus musculus]
Metals and ions: Zn2+ (zinc metalloenzyme, enzyme LTA4H folds into three domains and creates a deep cleft harboring the catalytic Zn2+ site, forming the active site with an L-shaped hydrophobic pocket deep into the protein) [Homo sapiens, Mus musculus]
Inhibitors (-): (S)-2-((2S,3R)-3-amino-2-hydroxy-4-phenylbutanamido)-4-methylpentanoic acid [Homo sapiens, Mus musculus]; 3-[methyl[3-[4-(phenylmethyl)phenoxy]propyl]amino]-propanoic acid [Homo sapiens, Mus musculus]; 4-(dimethylamino)-N-[7-(hydroxyamino)-7-oxoheptyl]benzamide (enzyme binding structure, overview) [Homo sapiens]; 4-(dimethylamino)-N-[7-(hydroxyamino)-7-oxoheptyl]benzamide (markedly diminishes early neutrophilic inflammation in mouse models of ALI and IPF under a clinical safety dose, enzyme binding structure, overview) [Mus musculus]; abexinostat [Homo sapiens, Mus musculus]; belinostat [Homo sapiens, Mus musculus]; CUDC-101 [Homo sapiens, Mus musculus]; entinostat [Homo sapiens, Mus musculus]; givinostat [Homo sapiens, Mus musculus]; JNJ-26481585 [Homo sapiens, Mus musculus]; mocetinostat [Homo sapiens, Mus musculus]; drug repurposing of histone deacetylase (HDAC) inhibitors that alleviate neutrophilic inflammation in acute lung injury and idiopathic pulmonary fibrosis via inhibiting leukotriene A4 hydrolase and blocking LTB4 biosynthesis, overview. Analysis of potential inhibitors of LTA4H across a panel of 18 HDAC inhibitors, using enzymatic assay, thermofluor assay, and X-ray crystallographic investigation. Detailed mechanisms of down-regulation of proinflammatory cytokines by SAHA or M344 are determined in vivo. Cotreatment of N-(6-(2-aminophenylamino)-6-oxyhexyl)-4-methylbenzamide and (S)-2-((2S,3R)-3-amino-2-hydroxy-4-phenylbutanamido)-4-methylpentanoic acid synergistically represses the migration of neutrophil and LTB4-induced neutrophil migration is not affected by these treatments. Molecular modelling of HDAC inhibitors against LTA4H hydrolase and aminopeptidase [Homo sapiens]; drug repurposing of histone deacetylase (HDAC) inhibitors that alleviate neutrophilic inflammation in acute lung injury and idiopathic pulmonary fibrosis via inhibiting leukotriene A4 hydrolase and blocking LTB4 biosynthesis, overview. Analysis of potential inhibitors of LTA4H across a panel of 18 HDAC inhibitors, using enzymatic assay, thermofluor assay, and X-ray crystallographic investigation. Detailed mechanisms of down-regulation of proinflammatory cytokines by SAHA or M344 are determined in vivo. Cotreatment of N-(6-(2-aminophenylamino)-6-oxyhexyl)-4-methylbenzamide and (S)-2-((2S,3R)-3-amino-2-hydroxy-4-phenylbutanamido)-4-methylpentanoic acid synergistically represses the migration of neutrophil and LTB4-induced neutrophil migration is not affected by these treatments. Molecular modeling of HDAC inhibitors against LTA4H hydrolase and aminopeptidase [Mus musculus]; N-(6-(2-aminophenylamino)-6-oxyhexyl)-4-methylbenzamide [Homo sapiens, Mus musculus]; panobinostat [Homo sapiens, Mus musculus]; pracinostat [Homo sapiens, Mus musculus]; resminostat [Homo sapiens, Mus musculus]; rocilinostat [Homo sapiens, Mus musculus]; scriptaid [Homo sapiens, Mus musculus]; suberanilohydroxamic acid (enzyme binding structure, overview) [Homo sapiens]; suberanilohydroxamic acid (markedly diminishes early neutrophilic inflammation in mouse models of ALI and IPF under a clinical safety dose, enzyme binding structure, overview) [Mus musculus]; trichostatin A [Homo sapiens, Mus musculus]; tubacin [Homo sapiens, Mus musculus]; Valproate [Homo sapiens, Mus musculus]
IC50: 0.00068 mM for 4-(dimethylamino)-N-[7-(hydroxyamino)-7-oxoheptyl]benzamide (pH and temperature not specified in the publication) [Homo sapiens, Mus musculus]; 0.00765 mM for suberanilohydroxamic acid (pH and temperature not specified in the publication) [Homo sapiens, Mus musculus]; 0.01 mM for trichostatin A (above, pH and temperature not specified in the publication) [Homo sapiens, Mus musculus]; 0.01 mM for Valproate (above, pH and temperature not specified in the publication) [Homo sapiens, Mus musculus]; 0.01 mM for tubacin (above, pH and temperature not specified in the publication) [Homo sapiens, Mus musculus]; 0.01 mM for JNJ-26481585 (above, pH and temperature not specified in the publication) [Homo sapiens, Mus musculus]; 0.01 mM for belinostat (above, pH and temperature not specified in the publication) [Homo sapiens, Mus musculus]; 0.01 mM for entinostat (above, pH and temperature not specified in the publication) [Homo sapiens, Mus musculus]; 0.01 mM for scriptaid (above, pH and temperature not specified in the publication) [Homo sapiens, Mus musculus]; 0.01 mM for panobinostat (above, pH and temperature not specified in the publication) [Homo sapiens, Mus musculus]; 0.01 mM for mocetinostat (above, pH and temperature not specified in the publication) [Homo sapiens, Mus musculus]; 0.01 mM for resminostat (above, pH and temperature not specified in the publication) [Homo sapiens, Mus musculus]; 0.01 mM for abexinostat (above, pH and temperature not specified in the publication) [Homo sapiens, Mus musculus]; 0.01 mM for CUDC-101 (above, pH and temperature not specified in the publication) [Homo sapiens, Mus musculus]; 0.01 mM for givinostat (above, pH and temperature not specified in the publication) [Homo sapiens, Mus musculus]; 0.01 mM for N-(6-(2-aminophenylamino)-6-oxyhexyl)-4-methylbenzamide (above, pH and temperature not specified in the publication) [Homo sapiens, Mus musculus]; 0.01 mM for pracinostat (above, pH and temperature not specified in the publication) [Homo sapiens, Mus musculus]; 0.01 mM for rocilinostat (above, pH and temperature not specified in the publication) [Homo sapiens, Mus musculus]
Function: malfunction (LTB4 levels are persistently elevated in bronchoalveolar lavage fluid (BALF) of lipopolysaccharide (LPS)-induced ALI, and the leukotriene levels in pulmonary edema fluid are significantly higher in ALI patients compared to control patients with hydrostatic pulmonary edema. In addition, LTB4 level is increased in lung homogenates, and BALF of patients with IPF and the level of LTB4 correlate with the extent of fibrosis in histological sections) [Homo sapiens]; LTA4H folds into three domains and creates a deep cleft harboring the catalytic Zn2+ site, forming the active site with an L-shaped hydrophobic pocket deep into the protein [Homo sapiens, Mus musculus]; physiological function (leukotriene A4 hydrolase (LTA4H) is a bifunctional enzyme that exhibits LTA4H and aminopeptidase activities, it is a key enzyme in the biosynthesis of leukotriene B4 (LTB4). LTA4H is well-known to regulate chemotactic activity of human neutrophils. LTB4 is secreted by neutrophils at inflammation sites in response to formyl peptides, playing an important role in neutrophil activation and migration to formyl peptides) [Homo sapiens]; physiological function (leukotriene A4 hydrolase (LTA4H) is a key enzyme in the biosynthesis of leukotriene B4 (LTB4)) [Mus musculus]
Source tissue: neutrophil [Homo sapiens, Mus musculus]
Subunits: LTA4H folds into three domains and creates a deep cleft harboring the catalytic Zn2+ site, forming the active site with an L-shaped hydrophobic pocket deep into the protein [Homo sapiens, Mus musculus]
Crystal structure: enzyme in complex with inhibitors SAHA or M344, X-ray diffraction structure determination and analysis [Homo sapiens, Mus musculus]
Application: drug development (Drug repurposing of histone deacetylase inhibitors that alleviate neutrophilic inflammation in acute lung injury and idiopathic pulmonary fibrosis via inhibiting leukotriene A4 hydrolase and blocking LTB4 biosynthesis) [Mus musculus]; drug development (drug repurposing of histone deacetylase inhibitors that alleviate neutrophilic inflammation in acute lung injury and idiopathic pulmonary fibrosis via inhibiting leukotriene A4 hydrolase and blocking LTB4 biosynthesis. Inhibiting LTB4 biosynthesis and subsequently neutrophilic inflammation may provide a potential strategy for the treatment of acute lung injury (ALI) and idiopathic pulmonary fibrosis (IPF)) [Homo sapiens]
Names used: leukotriene A4 hydrolase [Homo sapiens, Mus musculus]; LTA4H [Homo sapiens, Mus musculus]; see also EC 3.4.11.6 [Homo sapiens]